Organism: Homo sapiens

Complexes listed under this subunit:
1. [this subunit] x4 [PDB; PDB:6mvd, PDB:5txf, PDB:4x96, PDB:4xx1]

Subunit: LCAT